A human disease entry

[Genes]
(MSUD1A) BCKDHA (branched chain keto acid dehydrogenase E1 subunit alpha)
(MSUD1B) BCKDHB (branched chain keto acid dehydrogenase E1 subunit beta)
(MSUD2) DBT (dihydrolipoamide branched chain transacylase E2)
(DLDD) DLD (dihydrolipoamide dehydrogenase)
(MSUDMV) PPM1K (protein phosphatase, Mg2+/Mn2+ dependent 1K)

[Pathways]
Valine, leucine and isoleucine degradation (hsa00280)

[Networks]
Valine, leucine and isoleucine degradation (nt06024)

This disease is Maple syrup urine disease.
KEGG disease H00172
Category: Inherited metabolic disorder

Maple syrup urine disease (MSUD) is an autosomal recessive inherited disorder caused by a defect in the oxidative decarboxylation of branched-chain amino acids (BCAA) leading to mental and physical retardation, feeding problems, and a maple syrup odor to the urine. Currently, there are effective therapies that are in use for MSUD; the dietary therapy and thiamin supplementation. The dietary therapy, which involves feeding patients with a synthetic diet containing reduced BCAA contents.

[Subgroups]
Dihydrolipoamide dehydrogenase deficiency (DLDD)

[Classification]
Human diseases in ICD-11 classification > 05 Endocrine, nutritional or metabolic diseases > Metabolic disorders > Inborn errors of metabolism > 5C50  Inborn errors of amino acid or other organic acid metabolism
Pathway-based classification of diseases > Amino acid metabolism > nt06024  Valine, leucine and isoleucine degradation

[Cross-references]
ICD-11: 5C50.D0
MeSH: D008375
OMIM: 248600 620698 620699 246900 615135

[References]
Chuang DT et al. Lessons from genetic disorders of branched-chain amino acid metabolism. J Nutr 136:243S-9S (2006) doi:10.1093/jn/136.1.243S
Chuang DT. Maple syrup urine disease: it has come a long way. J Pediatr 132:S17-23 (1998) PMID:9546032
Schadewaldt P and Wendel U. Metabolism of branched-chain amino acids in maple syrup urine disease. Eur J Pediatr 156 Suppl 1:S62-6 (1997) PMID:9266218
Zhang B et al. Evidence for both a regulatory mutation and a structural mutation in a family with maple syrup urine disease. J Clin Invest 83:1425-9 (1989) PMID:2703538 [MSUD1A]
Nobukuni Y et al. Maple syrup urine disease. Complete defect of the E1 beta subunit of the branched chain alpha-ketoacid dehydrogenase complex due to a deletion of an 11-bp repeat sequence which encodes a mitochondrial targeting leader peptide in a family with  the disease. J Clin Invest 87:1862-6 (1991) PMID:2022752 [MSUD1B]
Herring WJ et al. Molecular genetic basis of maple syrup urine disease in a family with two defective alleles for branched chain acyltransferase and localization of the gene  to human chromosome 1. Am J Hum Genet 48:342-50 (1991) PMID:1990841 [MSUD2]
Liu TC et al. Identification of two missense mutations in a dihydrolipoamide dehydrogenase-deficient patient. Proc Natl Acad Sci U S A 90:5186-90 (1993) PMID:8506365 [DLD]
Oyarzabal A et al. A novel regulatory defect in the branched-chain alpha-keto acid dehydrogenase complex due to a mutation in the PPM1K gene causes a mild variant phenotype of maple syrup urine disease. Hum Mutat 34:355-62 (2013) PMID:23086801 [MSUDMV]
